MNXR153467: coenzyme F420-dependent N(5) N(10)-methenyltetrahydrosarcinapterin reductase

Reaction: oxidized coenzyme F420-2 + 5-methyltetrahydrosarcinapterin = N5,N10-methylene-5,6,7,8-tetrahydromethanopterin + Coenzyme ferredoxin 420-2 (reduced)
Not balanced or not checked.

The same reaction in each source database:
- ModelSEED rxn10516 (coenzyme F420-dependent N(5) N(10)-methenyltetrahydrosarcinapterin reductase; F4MTSPR): coenzyme ferredoxin 420-2 (reduced) + N5,N10-methylene-5,6,7,8-tetrahydromethanopterin = coenzyme ferredoxin 420-2 (oxidized) + N5-methyl-tetrahydrosarcinapterin
